Organism: Streptococcus pyogenes M1 GAS
Source: RegPrecise 3
Regulator type: RNA regulatory element
Size: 2 genes in 1 operons
Method: comparative genomics reconstruction; positions are relative to the first gene's start codon

Regulated operons:
Operon pheS-pheT
  Element: AATAAGTGTCTATGA... at -220 (score 53.7)
  pheS (SPy_0768): Phenylalanyl-tRNA synthetase alpha chain (EC 6.1.1.20)
  pheT (SPy0769): Phenylalanyl-tRNA synthetase beta chain (EC 6.1.1.20)

Regulon: T-box(Phe) regulon
Biological process: Amino acid metabolism
Effector: Phe-tRNA
Regulator family: RF00230
Regulog: T-box(Phe) - Streptococcaceae
